Organism: Salmonella heidelberg (strain SL476)

Sub-pathway: pyridoxine 5'-phosphate from D-erythrose 4-phosphate
Step 1 of 5: D-erythrose-4-phosphate dehydrogenase, gene epd (SeHA_C3307), UniProt B4THF4, EC 1.2.1.72
  D-erythrose 4-phosphate + NAD(+) + H2O = 4-phospho-D-erythronate + NADH + 2 H(+) [RHEA:12056]
  Location: Cytoplasm
  Function: Catalyzes the NAD-dependent conversion of D-erythrose 4-phosphate to 4-phosphoerythronate.
  Evidence for the pathway: by sequence model
Step 2 of 5: Erythronate-4-phosphate dehydrogenase, gene pdxB (SeHA_C2612), UniProt B4TBN9, EC 1.1.1.290
  4-phospho-D-erythronate + NAD(+) = (R)-3-hydroxy-2-oxo-4-phosphooxybutanoate + NADH + H(+) [RHEA:18829]
  Location: Cytoplasm
  Function: Catalyzes the oxidation of erythronate-4-phosphate to 3-hydroxy-2-oxo-4-phosphonooxybutanoate.
  Evidence for the pathway: by sequence model
Step 3 of 5: Phosphoserine aminotransferase, gene serC (SeHA_C1075), UniProt B4TD37, EC 2.6.1.52
  O-phospho-L-serine + 2-oxoglutarate = 3-phosphooxypyruvate + L-glutamate [RHEA:14329]
  4-(phosphooxy)-L-threonine + 2-oxoglutarate = (R)-3-hydroxy-2-oxo-4-phosphooxybutanoate + L-glutamate [RHEA:16573]
  Cofactors: pyridoxal 5'-phosphate
  Location: Cytoplasm
  Evidence for the pathway: by sequence model

Pathway: pyridoxine 5'-phosphate biosynthesis (cofactor biosynthesis) in Salmonella heidelberg (strain SL476).
